Compound: DNA 2,6-diamino-5-formamido-3,4-dihydro-4-oxopyrimidine
KEGG compound C16691

## Reactions
  DNA 2,6-diamino-5-formamido-3,4-dihydro-4-oxopyrimidine <=> DNA containing guanine + H2O (R08403, EC 4.3.2.4)
